Candidate Homo sapiens genes, from OCR of the figure and alias matching: VEGFA, VEGFB, VEGFC, VEGFD, PGF, MMP2, PARP1, COL11A2, PARP2, PARP3, PARP4, PARP6, PARP8, PARP9, PARP10, PARP11, PARP12, PARP14, PARP15, PARP16, TNKS, TNKS2, TIPARP, BCL2, CDH1, FZR1, GSK3A, GSK3B, CCNA1, CCNA2, CDK2, WARS1

Caption: Overview of how FNC fights tumors through various pathways (A) FNC induces cell death by lowering Bcl-xL and Bcl-2 levels and activating caspase-3, which breaks down key proteins like PARP. FNC also prevents Raji and JeKo-1 cells from sticking, moving, and invading by increasing E-cadherin and GSK-3β and decreasing β-catenin, VEGF, MMP-2, and MMP-9. The Wnt/β-catenin pathway is important in cancer growth, and changes in this pathway are linked to tumor invasiveness. FNC causes cell cycle arrest at G1/S or G2/M phases and induces apoptosis. It stops cell cycle checkpoints, like Cyclin-A binding to CDK2, allowing cells to finish the S phase and move to the M phase (B) Graphic Abstract, shows the mechanisms of FNC anticancer and antiviral activities. Abbreviations*HIV: human immunodeficiency virus, HCV: hepatitis C virus, HERVs: human endogenous retroviruses. Created with BioRender software (https://app.biorender.com/)
Paper: Advances in the effectiveness and safety of azvudine treatment: a comprehensive review. Jiayi Li, et al. Front Pharmacol. 2025;16(NA). PMC12062754, F3
Pathway figure: How FNC fights tumors through various pathways (A) FNC induces cell death by lowering Bcl-xL and Bcl-2 levels and activating caspase-3, which breaks down key proteins like PARP
